One subsystem of OptFlux repository model AraGEM, a genome-scale metabolic model of Arabidopsis thaliana: 1 reaction and 1 gene.

1. NITRATE REDUCTASE 1
   Nitrate_ext [external] ⇌ Nitrate_c [cytosol]
   Genes: NIA1 [AT1G77760]

Subsystem: Nitrate assimilation (NO3)